# Kinetochore CCAN complex
Organism: Homo sapiens
Complex Portal accession: CPX-5646
Also called: Ctf19 homologue complex; Interphase centromere complex; CENPA-NAC (nucleosome-associated) complex; CENP-A NAC/CAD kinetochore complex; Constitutive centromere-associated network complex
Assembly: Heterohexadecamer

Interacts with duplex DNA and facilitates accurate chromosome segregation.. Plays a central role in assembly of kinetochore proteins, mitotic progression and chromosome segregation. Binds to CENPA (P49450)-associated nucleosomes providing a platform for assembly of the outer layer of kinetochore, the KMN complex (CPX-5645).

Properties: The CENP-LN module creates a deep positively-charged channel that is extended on one side by the N-terminal coiled-coil of CENP-QU and binds the DNA duplex.

Gene Ontology: double-stranded DNA binding (GO:0003690); inner kinetochore (GO:0000939); chromosome segregation (GO:0007059); nucleus (GO:0005634)

Components:
- CENPX (Centromere protein X, UniProt A8MT69), 1 copy
- CENPC (Centromere protein C, UniProt Q03188), 1 copy
- ITGB3BP (Centromere protein R, UniProt Q13352), 1 copy
- CENPW (Centromere protein W, UniProt Q5EE01), 1 copy
- CENPP (Centromere protein P, UniProt Q6IPU0), 1 copy
- CENPU (Centromere protein U, UniProt Q71F23), 1 copy
- CENPQ (Centromere protein Q, UniProt Q7L2Z9), 1 copy
- CENPL (Centromere protein L, UniProt Q8N0S6), 1 copy
- CENPS (Centromere protein S, UniProt Q8N2Z9), 1 copy
- CENPI (Centromere protein I, UniProt Q92674), 1 copy
- CENPT (Centromere protein T, UniProt Q96BT3), 1 copy
- CENPN (Centromere protein N, UniProt Q96H22), 1 copy
- CENPK (Centromere protein K, UniProt Q9BS16), 1 copy
- CENPO (Centromere protein O, UniProt Q9BU64), 1 copy
- CENPH (Centromere protein H, UniProt Q9H3R5), 1 copy
- CENPM (Centromere protein M, UniProt Q9NSP4), 1 copy

PDB structures: 7QOO, 7PB4, 7R5S, 7R5V, 7PB8, 7XHN, 4DRA, 4NE3
EMDB maps: EMD-14098, EMD-14336, EMD-14341
hu.MAP: huMAP3_04427.1, huMAP3_04053.1
Evidence: physical interaction evidence used in manual assertion (ECO:0000353); emdb:EMD-33196
References: PMID 35525244, PMID 3542089, PMID 36085283, PMID 18007590, PMID 18097444